Hsd17b12: innate immunity interactions
Curated in InnateDB. Organism: Mus musculus.

- Eed interacts with Hsd17b12 (physical association). coimmunoprecipitation, stem cell, embryo, PMID 24457600; affinity chromatography technology, PMID 24457600